Relations of Homo sapiens TAB2 in Comparative Toxicogenomics Database, through Pathway Commons
Gene-to-gene relations here were derived automatically, often by joining two papers through a shared chemical. They need not mean that one gene acts on the other.

TAB2 changes the state of AHR [PMID 18180859, 29724254, 32376357]; AR [PMID 12970580, 24555532]; AREG [PMID 22820758, 23159501, 23548138]; ATF6 [PMID 19675143, 20554909]; BAK1 [PMID 28189646]; BCL2L1 [PMID 28189646]; BID [PMID 12576300, 17265450]; CASP1 [PMID 28814068, 30878009, 31313453, 31836503, 33159583, 34147136 and 1 more]; CASP3 [PMID 16946128, 20554909, 26472149, 26867688, 27187980, 30698894 and 9 more]; CASP9 [PMID 19675143, 26867688, 32985769, 34718062]; CCL2 [PMID 10359894, 10919993, 17618502, 20026096, 20801209, 21652769 and 3 more]; CCL5 [PMID 10359894, 10919993, 32487172]; CDKN2A [PMID 31551408]; CRP [PMID 19675143]; CSF2 [PMID 10051702, 10645887, 11694458, 17618502, 19460412, 20801209 and 5 more]; CSF3 [PMID 20026096]; CXCL1 [PMID 23638009, 25219656, 27377055, 28555929, 31822346]; CXCL8 [PMID 10051702, 10359894, 10919993, 15744755, 17450221, 17618502 and 29 more]; CYP1A1 [PMID 18180859, 29724254, 32376357]; DNMT1 [PMID 31551408]; DNMT3B [PMID 31551408]; EP300 [PMID 17395887]; EREG [PMID 29703138]; ESR1 [PMID 15253042]; EZH2 [PMID 31551408].
TAB2 changes the state of FGF2 [PMID 31026735]; HSPA1A [PMID 19675143]; IFNG [PMID 19159656, 28253935, 29202419, 32620109]; IL10 [PMID 17618502, 23638009, 26588473, 32620109]; IL13 [PMID 32725971, 36549504]; IL17A [PMID 31086988, 35670047]; IL18 [PMID 17630318]; IL1A [PMID 21818627, 23962744, 28341207, 29103985]; IL1B [PMID 15744755, 17618502, 18406506, 18700232, 20026096, 20801209 and 16 more]; IL24 [PMID 29703138]; IL4 [PMID 19159656, 23618096]; IL5 [PMID 26588473, 32725971]; IL6 [PMID 11216681, 15744755, 17301066, 17450221, 17618502, 17630318 and 39 more]; IL7 [PMID 20026096]; KDM2A [PMID 31551408]; LYZ [PMID 31301536]; MMP1 [PMID 19337515, 29731195]; MMP2 [PMID 26179980, 29559844]; MMP9 [PMID 29716632, 35247514]; MUC5AC [PMID 29787794]; NFKB1 [PMID 16890772]; NOTCH1 [PMID 33159583]; PARP1 [PMID 27187980, 35303175]; PDGFB [PMID 28189646]; PTGS2 [PMID 17395887].
TAB2 changes the state of PTK2 [PMID 16946128, 17680010, 19573573, 22273695, 24139157, 26989813 and 1 more]; RELA [PMID 16890772, 21665565]; TET1 [PMID 31551408]; TGFA [PMID 22820758, 24555532]; TGFB1 [PMID 11216681, 15744755]; TIMP1 [PMID 29716632, 31743964]; TNF [PMID 8886760, 10919993, 15613243, 15744755, 16705808, 17301066 and 25 more]; TSLP [PMID 18049884, 31743964]; VEGFA [PMID 17630318, 29703138, 31026735].
TAB2 has its expression controlled by NOG [PMID 27188386].
TAB2 is affected by Arsenic [PMID 25304211]; CGP 52608 [PMID 28238834]; Copper [PMID 30911355]; FR900359 [PMID 37730182]; N(alpha)-methyl-L-tryptophan [PMID 31054353]; aristolochic acid A [PMID 33212167]; benzo[a]pyrene [PMID 27901495]; benzo[a]pyrene diol epoxide I [PMID 19150397, 20018196, 26238291]; caffeine [PMID 35688186]; casticin [PMID 27862857]; chelator [PMID 30911355]; coumestrol [PMID 19167446]; dorsomorphin [PMID 27188386]; leflunomide [PMID 28988120]; methotrexate [PMID 21678067]; sunitinib [PMID 31533062]; trichostatin A [PMID 26272509, 27188386]; urethane [PMID 28818685]; valproic acid [PMID 23179753, 25979313, 26272509, 27188386, 28001369, 29154799]; zoledronic acid [PMID 20977926].
TAB2 is in a complex with RORA.